Pathway figure: Proposed biosynthetic pathway for paraphaeosphaeride A (108)
Paper: Structural Diversity and Biological Activities of Novel Secondary Metabolites from Endophytes. Han Gao, et al. Molecules. 2018 Mar;23(3):646. PMC6017594, Scheme 6
